NAD(+) biosynthesis in Yersinia pseudotuberculosis serotype IB (strain PB1/+)

Class: Cofactor biosynthesis

Sub-pathway: deamido-NAD(+) from nicotinate D-ribonucleotide
Step 1 of 1: Probable nicotinate-nucleotide adenylyltransferase, gene nadD (YPTS_1157), UniProt B2K883, EC 2.7.7.18
  nicotinate beta-D-ribonucleotide + ATP + H(+) = deamido-NAD(+) + diphosphate [RHEA:22860]
  Function: Catalyzes the reversible adenylation of nicotinate mononucleotide (NaMN) to nicotinic acid adenine dinucleotide (NaAD).
  Evidence for the pathway: by sequence model

Sub-pathway: quinolinate from iminoaspartate
Step 1 of 1: Quinolinate synthase, gene nadA (YPTS_1239), UniProt B2K8Q8, EC 2.5.1.72
  iminosuccinate + dihydroxyacetone phosphate => quinolinate + phosphate + 2 H2O + H(+) [RHEA:25888]
  Cofactors: [4Fe-4S] cluster
  Location: Cytoplasm
  Evidence for the pathway: by sequence model
